C1b-C3b:*-*:C8y+N1a-C8y+N3a; N1a-N3a:*-*:C1b-C3b
KEGG reaction class RC01875 (atom-type changes at the reaction centre, the different atoms and the matched atoms)

[Substrate-product pairs]
* 7-Cyano-7-carbaguanine / 7-Aminomethyl-7-carbaguanine

[Reactions]
* 7-Aminomethyl-7-carbaguanine + 2 NADP+ <=> 7-Cyano-7-carbaguanine + 2 NADPH + 2 H+ (R07605)

[Pathways]
* Folate biosynthesis (rn00790)
* Metabolic pathways (rn01100)

[Orthologs]
* 7-cyano-7-deazaguanine reductase [EC:1.7.1.13] (K06879)
* 7-cyano-7-deazaguanine reductase [EC:1.7.1.13] (K09457)
